Levamisole hydrochloride (USP)
KEGG drug D00750
Also called: Ergamisol (TN)

Properties
- Formula: C11H12N2S. HCl
- Exact mass: 240.0488
- Mol weight: 240.75

Efficacy
- Anthelmintic

Classification
- Anatomical Therapeutic Chemical (ATC) classification > P ANTIPARASITIC PRODUCTS, INSECTICIDES AND REPELLENTS > P02 ANTHELMINTICS > P02C ANTINEMATODAL AGENTS > P02CE Imidazothiazole derivatives > P02CE01 Levamisole
- Antimicrobials > Antiparasitics > Antinematodal agents > Imidazothiazole derivatives

Comment
- Imidazothiazole derivative
- Biological response modifier
- Same as: C07906
- ATC code: P02CE01
- Chemical structure group: DG01026

Cross-references
- CAS: 16595-80-5
- PubChem: 7847815
- ChEBI: 6433
- LigandBox: D00750
- J-GLOBAL: J262.953D
